# Mibolerone
KEGG compound C14255
Also called: 17-beta-Hydroxy-7-alpha,17-dimethylestr-4-en-3-one

## Properties
Formula: C20H30O2
Exact mass: 302.2246
Mol weight: 302.45

## Comment
Same as: D05025

## Cross-references
CAS: 3704-09-4
PubChem: 7847065
ChEBI: 34849
J-GLOBAL: J8.221J
